One subsystem of OptFlux repository model Arabidopsis_core_model, a genome-scale metabolic model of Arabidopsis thaliana: 4 reactions and 12 genes.

1. Enolase, EC 4.2.1.11
   H2O, water + Phosphoenolpyruvate ⇌ 2-Phosphoglycerate  (cytosol)
   Genes: 2*(ENOC [AT2G29560] or LOS2 [AT2G36530])

2. PGA mutase, EC 5.4.2.1
   2-Phosphoglycerate ⇌ 3-Phosphoglycerate  (cytosol)
   Genes: AT5G04120 or AT3G50520 or iPGAM1 [AT1G09780] or iPGAM2 [AT3G08590]

3. PGA kinase, EC 2.7.2.3
   ATP + 3-Phosphoglycerate ⇌ ADP + 3-Phospho-D-glyceroyl phosphate  (cytosol)
   Genes: PGK1 [AT3G12780] or PGK [AT1G79550]

4. GAP dehydrogenase, EC 1.2.1.12
   Orthophosphate + Glyceraldehyde 3-phosphate + NAD+ ⇌ NADH + 3-Phospho-D-glyceroyl phosphate  (cytosol)
   Genes: 4*(GAPC1 [AT3G04120] or GAPC2 [AT1G13440])

Subsystem: gluconeogenesis, glycolysis